uncharacterized protein
KEGG ortholog K07276

Functional classification
  KEGG Orthology (KO) > Not Included in Pathway or Brite > Poorly characterized > Function unknown

Cross-references
  COG: COG3660
